Candidate Homo sapiens genes, from OCR of the figure and alias matching: EGFR, CXCL12, CXCR4, SRC, SMAD3, SMAD4
Candidate Mus musculus genes, from OCR of the figure and alias matching: Egfr, Cxcl12, Cxcr4, Src, Smad3, Smad4

Caption: The canonical pathway driving myofibroblast differentiation is driven by TGF-β-mediated Smad and MEK/Erk signaling14. However, upon binding to CXCR4, CXCL12 promotes the transactivation of EGFR, potentially through MMP/ADAM as previously described by Kasina et.al in prostate cancer cells35 and Src activation, as shown in the supplementary data (). Active EGFR then activates Akt and MEK/ERK signaling pathways to promote myofibroblast marker gene expression and phenoconversion. CXCL12-mediated phenoconversion acts independently of TGFβR/Smad-mediated myofibroblast phenoconversion.
Paper: CXCL12/CXCR4 Axis Activation Mediates Prostate Myofibroblast Phenoconversion through Non-Canonical EGFR/MEK/ERK Signaling. José A. Rodríguez-Nieves, et al. PLoS One. 2016;11(7):e0159490. PMC4951124, F6
Pathway figure: CXCL12/CXCR4 Axis Activation Mediates Prostate Myofibroblast Phenoconversion through Non-Canonical EGFR/MEK/ERK Signaling
